Curated chemical-gene interactions, Comparative Toxicogenomics Database
Organism: Cavia porcellus

Effects on cell and tissue processes:
- the compound results in increased transport across blood-brain barrier, in Brain (PMID 19778223)
- [the compound results in increased transport across blood-brain barrier] which results in increased transport of Fluorescein, in Brain (PMID 19778223)

Compound: Sodium Chloride (MeSH D012965)
